Pathway figure: TLR/NFKB mediated inflammatory signaling and involvement of E3 and DUBs
Paper: Pathological roles of ubiquitination and deubiquitination systems in sepsis-induced myocardial dysfunction. Zhiping Wang, et al. Biomol Biomed. 2025 Jul 1;25(7). PMC12097394, F2
Automatic matches of the figure's words to Homo sapiens gene names (unchecked): OTUD4, TIRAP, USP4, USP10, MYD88, SPOP, MYSM1, TRAF6, IL1B, IL6

Caption: TLR/NF-κB mediated inflammatory signaling and involvement of E3 and DUBs. Upon the activation of TLRs by their respective ligands or cytokines, TLR2/4 and TLR7/8/9 recruit adaptor proteins, such as TIRAP, MyD88, and RAKs, leading to the assembly of the MyD88 signaling complex. TRAF6 is subsequently engaged, catalyzing the synthesis of K63-linked polyubiquitin chains that serve as scaffolds for recruiting TAK1 and the IKK complex (IKKα, IKKβ, and IKKγ). The IKK complex phosphorylates IκB, marking it for ubiquitination and degradation. This process releases NF-κB, composed of p50 and p65 subunits, allowing its translocation into the nucleus to promote the transcription of pro-inflammatory genes, such as IL-1β, IL-6, and TNF-α. E3 ligases, represented by green rectangles, ubiquitinate specific components in the pathway, while DUBs, depicted as orange rectangles, remove ubiquitin modifications to regulate signaling. TLR: Toll-like receptor; NF-κB: Nuclear factor-kappa B; DUB: Deubiquitinating enzyme; IL-1β: Interleukin-1 beta; IL-6: Interleukin-6; TNF-α: Tumor necrosis factor-alpha; MYD88: Myeloid differentiation primary response 88; IKK: IκB kinase; IKKγ: Inhibitor of NF-κB kinase subunit gamma
